Sorbitol
Homo sapiens, Comparative Toxicogenomics Database, MeSH D013012

Sorbitol results in increased phosphorylation of protein:
- MAPK12, MAPK14, MAPKAPK2, UBXN1 (PMID 15362974)
- JUN, MAPK8, MAPK9 (PMID 24184208)

Sorbitol results in increased activity of protein:
- MAPKAPK2, MKNK1 (PMID 9545260)
- MAPK10 (PMID 10531305)

Sorbitol results in decreased expression of protein:
- CASP3 (PMID 30804470)

Sorbitol results in increased expression of protein:
- H2AX (PMID 30804470)

Sorbitol results in increased cleavage of protein:
- PARP1 (PMID 30804470)

Sorbitol affects the localization of protein:
- PTEN (PMID 16807353)

Sorbitol results in increased ubiquitination of protein:
- TARDBP (PMID 31780563)

Interactions in context:
- AKR1B1 protein promotes the reaction [Glucose results in increased abundance of Sorbitol] (PMID 25451566)
- AKR1B1 protein results in increased abundance of Sorbitol (PMID 25541468)
- SB 203580 inhibits the reaction [Sorbitol results in increased activity of ALOX5 protein] (PMID 10779545)
- [Sorbitol co-treated with Calcimycin co-treated with Arachidonic Acid] affects the localization of ALOX5 protein (PMID 11698504)
- Sorbitol results in increased phosphorylation of and results in increased activity of ALOX5 protein (PMID 10779545)
- Sorbitol promotes the reaction [SNRNP200 protein binds to CAPRIN1 protein] (PMID 33939924)
- Sorbitol promotes the reaction [EIF4E protein binds to EIF4EBP1 protein] (PMID 9545260)
- FMR1 5' UTR mutant form results in increased abundance of Sorbitol (PMID 27385396)
- JNK-IN-8 inhibits the reaction [Sorbitol results in increased phosphorylation of JUN protein] (PMID 24184208)
- Dicumarol inhibits the reaction [Sorbitol results in increased activity of MAPK10 protein] (PMID 10531305)
- SB 203580 inhibits the reaction [Sorbitol results in increased phosphorylation of MAPKAPK2 protein] (PMID 15362974)
- epalrestat inhibits the reaction [SORD protein mutant form results in increased abundance of Sorbitol] (PMID 32367058)
- ranirestat inhibits the reaction [SORD protein mutant form results in increased abundance of Sorbitol] (PMID 32367058)
- SORD protein mutant form results in increased abundance of Sorbitol (PMID 32367058)
- SORD protein results in increased metabolism of Sorbitol (PMID 32367058)
- [SORD protein results in increased metabolism of Sorbitol] which results in increased abundance of Fructose (PMID 32367058)

Effects on cell and tissue processes:
- Sorbitol results in increased apoptotic process, in Kidney Tubules, Proximal, Cell Line, Transformed (PMID 30804470)
- [Hydrogen Peroxide affects carbohydrate metabolic process] which results in increased abundance of Sorbitol, in Myocytes, Cardiac, Cell Line, Transformed (PMID 35227738)
- Sorbitol results in increased cellular hyperosmotic response, in HeLa Cells (PMID 24184208)
- [Sorbitol results in increased cellular hyperosmotic response] which affects the localization of MAPK8 protein, in HeLa Cells, Intranuclear Space (PMID 24184208)
- [Sorbitol results in increased cellular hyperosmotic response] which affects the localization of MAPK8 protein, in HeLa Cells, Cytoplasm (PMID 24184208)
- benzyloxycarbonylvalyl-alanyl-aspartyl fluoromethyl ketone inhibits the reaction [Sorbitol results in decreased cellular metabolic process], in Kidney Tubules, Proximal, Cell Line, Transformed (PMID 30804470)
- Sorbitol results in decreased cellular metabolic process, in Kidney Tubules, Proximal, Cell Line, Transformed (PMID 30804470)
- Sorbitol analog results in increased deoxyribonucleotide catabolic process, in Lung, Epithelial Cells, Cell Line, Tumor (PMID 25557509)
- Sorbitol analog results in increased deoxyribonucleotide catabolic process, in Colon, Epithelial Cells, Cell Line, Tumor (PMID 25557509)
- Sorbitol analog results in increased deoxyribonucleotide catabolic process, in MCF-7 Cells (PMID 25557509)
- Sorbitol analog results in increased deoxyribonucleotide catabolic process, in HeLa Cells (PMID 25557509)
- Sorbitol results in increased negative regulation of protein import into nucleus, in HeLa Cells (PMID 24184208)
- [Sorbitol results in increased negative regulation of protein import into nucleus] which affects the localization of MAPK8 protein, in HeLa Cells (PMID 24184208)
- Sorbitol analog results in increased positive regulation of DNA repair, in Lung, Epithelial Cells, Cell Line, Tumor (PMID 25557509)
- Sorbitol analog results in increased positive regulation of DNA repair, in Colon, Epithelial Cells, Cell Line, Tumor (PMID 25557509)
- Sorbitol analog results in increased positive regulation of DNA repair, in MCF-7 Cells (PMID 25557509)
- Sorbitol analog results in increased positive regulation of necrotic cell death, in HeLa Cells (PMID 25557509)
- Sorbitol results in increased positive regulation of response to drug, in Nails (PMID 25414073)
- [Sorbitol results in increased positive regulation of response to drug] which results in increased susceptibility to geraniol, in Nails (PMID 25414073)
- [[Glucose co-treated with Uric Acid] results in increased sorbitol biosynthetic process] which results in increased abundance of Sorbitol, in Hep G2 Cells (PMID 30651350)
- [Glucose results in increased sorbitol biosynthetic process] which results in increased abundance of Sorbitol, in Hep G2 Cells, Intracellular Space (PMID 30651350)
- [Uric Acid results in increased sorbitol biosynthetic process] which results in increased abundance of Sorbitol, in Hep G2 Cells, Intracellular Space (PMID 30651350)
- [SORD protein mutant form results in decreased sorbitol catabolic process] which results in increased abundance of Sorbitol, in Fibroblasts (PMID 32367058)
